HMGB1P37 (Homo sapiens): relations recorded in Comparative Toxicogenomics Database

HMGB1P37 is affected by temozolomide [PMID 31758290].